Relations of Homo sapiens IL2RA in NCI Pathway Interaction Database, through Pathway Commons
The pairs below are inferred automatically from reactions and complexes. Any citations are for those, not for the pair itself.

IL2RA catalyses a step that follows the step catalysed by PIP5K1A [PMID 1652056, 7982920, 8052307, 8632828, 9029085, 9307042 and 25 more]; PIP5K1B [PMID 1652056, 7982920, 8052307, 8632828, 9029085, 9307042 and 30 more]; PIP5K1C [PMID 1652056, 7982920, 8052307, 8632828, 9029085, 9307042 and 30 more]; PITPNA [PMID 1652056, 7982920, 8052307, 9029085, 9307042, 9593664 and 24 more].
IL2RA catalyses a step that precedes the step catalysed by CSF2 [PMID 1652056, 7556092, 7982920, 8052307, 8643691, 9029085 and 34 more]; CSF2RA [PMID 1652056, 7556092, 7982920, 8052307, 8643691, 9029085 and 34 more]; CSF2RB [PMID 1652056, 7556092, 7982920, 8052307, 8643691, 9029085 and 34 more]; INPP5D [PMID 1652056, 7556092, 7982920, 8052307, 8643691, 9029085 and 34 more]; INPPL1 [PMID 1652056, 7556092, 7982920, 8052307, 8643691, 9029085 and 34 more]; JAK2 [PMID 1652056, 7556092, 7982920, 8052307, 8643691, 9029085 and 34 more].